a 3beta-hydroxy-4,4-dimethylsteroid (cpd38430) in ModelSEED biochemistry

formula C21H35OR, charge 0; SMILES *C1CCC2C3CCC4C(C)(CC[C@H](O)C4(C)C)C3CCC12C

MetaCyc 3beta-OH-44-dimethyl-sterols; ChEBI 143563

Consumed in:
- 3 NADH + 3 O2 + 2 H+ + a 3beta-hydroxy-4,4-dimethylsteroid <=> 4 H2O + 3 NAD + a 3beta-hydroxy-4alpha-methylsteroid-4beta-carboxylate (rxn54786)
- NADH + O2 + H+ + a 3beta-hydroxy-4,4-dimethylsteroid <=> H2O + NAD + a 3beta-hydroxy-4beta-hydroxymethyl-4alpha-methylsteroid (rxn54787)